Luzp1 mouse PMID:11702014
GO-CAM causal activity model. Organism: Mus musculus.
Gene products: Luzp1

Activities:
1. activity of Luzp1 [PMID 11702014]
   occurs in: neural cell [PMID 11702014]